Possible Homo sapiens genes, matched automatically to the figure's text: NLRP3, CASP1, MYD88, SYK, STAT3

Caption: eCIRP in sepsis. eCIPR is released from injured or dead cells as a DAMP to initiate an immune response. The binding of eCIRP to TLR4-MD2 and TREM-1 activates NF-κB signaling pathway for proinflammatory response, including the production of proinflammatory cytokines and formation of NETs. The interaction of eCIRP with IL-6R results in STAT3 phosphorylation and promotes transcription of immunosuppressive genes for immune tolerance and suppression. eCIRP, extracellular cold-inducible RNA-binding protein; IL-6R, interleukin 6 receptor; MD2, myeloid differentiation factor 2; NET, neutrophil extracellular trap; NF-κB, nuclear factor-kappa-light-chain-enhancer of activated B cells; STAT3, signal transducer and activators of transcription 3. Color images are available online.
Paper: Damage-Associated Molecular Patterns As Double-Edged Swords in Sepsis. Mian Zhou, et al. Antioxid Redox Signal.  November 20, 2021;35(15):1308-1323. PMC8817718, F2
Pathway figure: Damage-Associated Molecular Patterns As Double-Edged Swords in Sepsis
